pyrrolizixenamide A biosynthetic gene cluster from Xenorhabdus szentirmaii DSM 16338 (MIBiG BGC0001873)

Organism: Xenorhabdus szentirmaii DSM 16338 (NCBI taxon 1427518)
Biosynthetic class: NRPS, Type I
Locus: NZ_NIBV01000002.1, positions 1647608-1656213. Evidence linking the locus to the compound: Heterologous expression
Annotation: completeness complete, quality questionable.

Compounds
- pyrrolizixenamide A: C13H20N2O2, 236.1525 Da; SMILES O=C1C=C(NC(=O)CCCCC)N2CCCC12; structure evidence: Mass spectrometry

Assembly line
Module 1 on Xsze_RS17115 (NRPS type1): condensation (Starter) - adenylation selecting serine [Sequence-based prediction]
Module 2 on Xsze_RS17115 (NRPS type1): condensation (DCL) - adenylation selecting proline [Sequence-based prediction]

Genes, in cluster order
- Xsze_RS17110 (WP_038234862.1): FAD-dependent monooxygenase. predicted role: other
- Xsze_RS17115 (WP_051462298.1): non-ribosomal peptide synthetase. predicted role: biosynthetic; domain order Condensation_Starter - AMP-binding - PCP - Condensation_DCL - AMP-binding - PP-binding - Thioesterase

References: doi:10.1002/anie.201504877